S1a-S2a:*-C5a:C1y-C1y
KEGG reaction class RC03435 (atom-type changes at the reaction centre, the different atoms and the matched atoms)

## Substrate-product pairs
  4-Deoxy-4-thio-alpha-D-digitoxosyl-calicheamicin T0 / Calicheamicin PsAg

## Reactions
  4-Deoxy-4-thio-alpha-D-digitoxosyl-calicheamicin T0 + 5-Iodo-2,3-dimethoxyorsellinate-[acp] <=> Calicheamicin PsAg + Acyl-carrier protein (R11419)

## Pathways
  Biosynthesis of enediyne antibiotics (rn01059)
  Metabolic pathways (rn01100)
  Biosynthesis of secondary metabolites (rn01110)

## Orthologs
  acyltransferase (K21261)
